Octopine degradation in Agrobacterium tumefaciens (strain Ach5)

Class: Opine metabolism

Member: Opine oxidase subunit A, gene ooxA, UniProt Q59160, EC 1.-.-.-
  Function: Oxidative cleavage of octopine into L-arginine and pyruvate.
Member: Opine oxidase subunit B, gene ooxB, UniProt Q59159, EC 1.-.-.-
  Function: Oxidative cleavage of octopine into L-arginine and pyruvate.
